Relations of Homo sapiens MAP4K2 in INOH, through Pathway Commons
The pairs below are inferred automatically from reactions and complexes. Any citations are for those, not for the pair itself. Where INOH names a whole class, such as kinases, every member is listed, tested or not.

MAP4K2 changes the state of AKT1 [PMID 13678960, 15996891, 16303314]; AKT2 [PMID 13678960, 15996891, 16303314]; AKT3 [PMID 13678960, 15996891, 16303314].
MAP4K2 controls phosphorylation of AKT1 [PMID 15996891, 16303314]; AKT2 [PMID 15996891, 16303314]; AKT3 [PMID 15996891, 16303314].